Relations of Homo sapiens HMCN2 in Comparative Toxicogenomics Database, through Pathway Commons
Pathway Commons computed the links between genes from records about chemicals. Many just mean that two genes share a chemical or a treatment in the cited papers.

HMCN2 has its expression controlled by TP53 [PMID 19946333].
HMCN2 is affected by Aflatoxin B2 alpha [PMID 30157460]; Arsenic [PMID 36861143]; Cuprizon [PMID 34122009]; N(alpha)-methyl-L-tryptophan [PMID 31054353]; O-methyleugenol [PMID 32234424]; Resveratrol [PMID 23557933]; aflatoxin B1 [PMID 30157460]; benzatropine [PMID 34122009]; benzo[a]pyrene [PMID 30157460, 32234424]; benzo[e]pyrene [PMID 30157460]; dioxygen [PMID 26516004]; doxorubicin [PMID 29803840]; indometacin [PMID 16984733]; methapyrilene [PMID 30157460]; methotrexate [PMID 24449571]; permethrin [PMID 37047231]; triclosan [PMID 30510588].